Regulon: TPP regulon
Species: Vibrio harveyi ATCC BAA-1116
Database: RegPrecise 3
Biological process: Thiamine biosynthesis
Effector: Thiamine pyrophosphate
Regulator family: RF00059
Regulog: TPP - Vibrionales
Regulator type: RNA regulatory element
Size: 16 genes in 3 operons
Method: comparative genomics reconstruction; positions are relative to the first gene's start codon

Regulated operons:
- thiD-thiZ-thiX-thiY-tenA-thiM-thiE2. Element: CGAAATAGTCGGGGG... at -218 (score 71.9). Genes: thiD (VIBHAR_06838): Phosphomethylpyrimidine kinase (EC 2.7.4.7); thiZ (VIBHAR_06839): Hydroxymethylpyrimidine ABC transporter, ATPase component; thiX (VIBHAR_06840): Hydroxymethylpyrimidine ABC transporter, transmembrane component; thiY (VIBHAR_06841): Hydroxymethylpyrimidine ABC transporter, substrate-binding component; tenA (VIBHAR_06842): Thiaminase II (EC 3.5.99.2); thiM (VIBHAR_06843): Hydroxyethylthiazole kinase (EC 2.7.1.50); thiE2 (VIBHAR_06844): Thiamin-phosphate pyrophosphorylase (EC 2.5.1.3).
- thiB-thiP-thiQ. Element: CCAACTCATCGGGGA... at -217 (score 49.1). Genes: thiB (VIBHAR_00788): Thiamin ABC transporter, substrate-binding component; thiP (VIBHAR_00789): Thiamin ABC transporter, transmembrane component; thiQ (VIBHAR_00790): Thiamin ABC transporter, ATPase component.
- thiC-thiE-thiF-thiS-thiG-thiH. Element: ATTTCACTTGTCGGA... at -265 (score 69.7). Genes: thiC (VIBHAR_00366): Thiamin biosynthesis protein ThiC; thiE (VIBHAR_00365): Thiamin-phosphate pyrophosphorylase (EC 2.5.1.3); thiF (VIBHAR_00364): Sulfur carrier protein adenylyltransferase ThiF; thiS (VIBHAR_00363): Sulfur carrier protein ThiS; thiG (VIBHAR_00362): Thiazole biosynthesis protein ThiG; thiH (VIBHAR_00361): Thiazole biosynthesis protein ThiH.
